MNXR147501: wax-ester acylhydrolase

Reaction: a wax ester + H2O = Long-chain carboxylate + Long-chain alcohol
Not balanced or not checked.
Compounds:
- a wax ester (MNXM10887; chebi:10036), CO2*2, charge 0, SMILES [*]OC([*])=O
- H2O (WATER; mnx:WATER), H2O, charge 0, SMILES [H]O[H]
- Long-chain carboxylate (MNXM726857; keggC:C00347), C3H5O2*, charge 0, SMILES [*]CCC(=O)O
- Long-chain alcohol (MNXM731261; keggC:C00339), CH3O*, charge 0, SMILES [*]CO
EC numbers: 3.1.1.50 (wax-ester hydrolase)

The same reaction in each source database:
- KEGG R02042 (wax-ester acylhydrolase): Wax ester + H2O <=> Long-chain alcohol + Long-chain carboxylate
